An enzyme

Reaction
  3,4,5-trihydroxybenzoate = 1,2,3-trihydroxybenzene + CO2

Reactions in KEGG
  Gallate <=> 1,2,3-Trihydroxybenzene + CO2 (R03247)

Substrates
  3,4,5-trihydroxybenzoate

Products
  1,2,3-trihydroxybenzene; CO2

Pathways
  Aminobenzoate degradation (map00627)
  Microbial metabolism in diverse environments (map01120)

This enzyme is gallate decarboxylase.
EC 4.1.1.59
Class: Lyases > Carbon-carbon lyases > Carboxy-lyases
Systematic name: 3,4,5-trihydroxybenzoate carboxy-lyase (1,2,3-trihydroxybenzene-forming)
Also called: gallic acid decarboxylase; gallate carboxy-lyase; 3,4,5-trihydroxybenzoate carboxy-lyase (pyrogallol-forming)

Orthologs
  gallate decarboxylase subunit C (lpdC, K22958)

History
  EC 4.1.1.59 created 1972

References
  Grant DJ and Patel JC. The non-oxidative decarboxylation of p-hydroxybenzoic acid, gentisic acid, protocatechuic acid and gallic acid by Klebsiella aerogenes (Aerobacter aerogenes). Antonie Van Leeuwenhoek 35:325-43 (1969) PMID:5309907
  Zeida M et al. Purification and characterization of gallic acid decarboxylase from pantoea agglomerans T71 Appl Environ Microbiol 64:4743-7 (1998) PMID:9835557
  Jimenez N et al. Uncovering the Lactobacillus plantarum WCFS1 gallate decarboxylase involved in tannin degradation. Appl Environ Microbiol 79:4253-63 (2013) PMID:23645198
